A logical model

- TIMP3: levels 0-1; UniProt P48032 Timp3. Metalloproteinase inhibitor 3 [1]. IL-4 specifically stimulates the expression of TIMP3 mRNA [2]. Using matrix-scan, we predicted binding sites for AP1, and IRF4, in the regulatory region, annotated with chromHMM in this study, of the TIMP3 coding gene.
- DUSP6: levels 0-1; UniProt Q16828 DUSP6. Dual specificity protein phosphatase 6 [1]. DUSP6 inactivates MAP kinases and has a specificity for the ERK family. MEK1/2 inhibitor U0126 treatment significantly reduces the expression of wellknown targets of ERK (FOS, MYC, DUSP6) [2].
- CCL2: levels 0-1; UniProt P13500 CCL2. C-C motif chemokine 2 [1]. CCL2 is a chemokine constitutively produced by immature MDDCs, acting as a ligand for C-C chemokine receptor CCR2 [1]. The CCL2 chemokine directs monocyte/macrophage recruitmentinto tissues under resting and inflamed conditions [2]. ERK upregulated CCL2 expression while impairing the expression of DC maturation markers (RUNX3, ITGB7, IDO1) [3]. Using matrix-scan, we predicted binding sites for FOXO1, STAT3, and STAT5 in the regulatory region, annotated with chromHMM in this study, of the CCL2 gene.
- CCL22: levels 0-1; UniProt O00626 CCL22. C-C motif chemokine 22 [1], moDC marker [2]. May play a role in the trafficking of activated/effector T-lymphocytes to inflammatory sites and other aspects of activated T-lymphocyte physiology. Chemotactic for monocytes, dendritic cells and natural killer cells [1]. Using Matrix-scan , we predicted binding sites for AHR, NCOR2, FOXO1, KLF4, and MAFB in the regulatory region, annotated with chromHMM in this study, of the CCL22 gene.
- TLR3: levels 0-1; UniProt O15455 TLR3. Toll-like receptor 3 [1], moDC marker[2]. TLRs control host immune response against pathogens through recognition of molecular patterns specific to microorganisms [1]. Using matrix-scan, we predicted binding sites for IRF4, and PRDM1, in the regulatory region, annotated with chromHMM in this study, of the TLR3 coding gene.
- TLR4: levels 0-1; UniProt O00206 TLR4. Toll-like receptor 4 [1], moDC marker [2,3]. TLR4 cooperates with LY96 and CD14 to mediate the innate immune response to bacterial lipopolysaccharide (LPS) [1]). Using matrix-scan, we predicted binding sites for AP1, IRF4, PRDM1, and PU.1 in the regulatory region, annotated with chromHMM in this study, of the TLR4 coding gene.
- TLR6: levels 0-1; UniProt Q9Y2C9 TLR6. Toll-like receptor 6 [1], moDC marker [2,3,4]. TLR6 participates in the innate immune response to Gram-positive bacteria and fungi. TLR6 specifically recognizes diacylated and, to a lesser extent, triacylated lipopeptides [1]. Using matrix-scan, we predicted binding sites for CEBPa, CEBPb, and STAT6 in the regulatory region, annotated with chromHMM in this study, of the TLR6 gene.
- TLR7: levels 0-1; UniProt Q9NYK1 TLR7. Toll-like receptor 7 [1], moDC marker [2]. Endosomal receptor that plays a key role in innate and adaptive immunity. Controls host immune response against pathogens through recognition of uridine containing single strand RNAs (ssRNAs) of viral origin or guanosine analogs [1]. Using matrix-scan, we predicted binding sites for CEBPa, CEBPb, and IRF4 in the regulatory region, annotated with chromHMM in this study, of the TLR7 gene.
- TLR8: levels 0-1; UniProt Q9NR97 TLR8. Toll-like receptor 8 [1], moDC marker [2]. Endosomal receptor that plays a key role in innate and adaptive immunity. It controls host immune response against pathogens through recognition of RNA degradation products specific to microorganisms that are initially processed by RNASET2 [3] Using matrix-scan, we predicted binding sites for CEBPA, KLF4, and STAT6 in the regulatory region, annotated with chromHMM in this study, of TLR8 coding gene.
- CD48: levels 0-1; UniProt P09326 CD48. CD48 antigen [1], expressed in moDC [2], ligand for CD2 and probably involved in regulating T-cell activation [1]. Using matrix-scan, we predicted binding sites for IRF4, and PU.1, in the regulatory region, annotated with chromHMM in this study, of the CD48 gene.
- CD1A: levels 0-1; UniProt P06126 CD1A. T-cell surface glycoprotein CD1a [1]. Antigen-presenting protein that binds self and non-self lipid and glycolipid antigens and presents them to T-cell receptors on natural killer T-cells [1]. IL4 signaling upregulates CD1a on cell surface of DC cells [2]. The large majority of genes regulated by NCOR2 are IL-4 signature genes. NCOR2 silencing repressed CD1A, that is one of the IL-4 signature genes [3]. Using matrix-scan, we predicted binding sites for BATF3, CEBPA, CEBPB, CREB1, IRF4, PRDM1, Pu.1, and NCOR2 in the regulatory region, annotated with chromHMM in this study, of the CD1A coding ge
- CD1B: levels 0-1; UniProt P29016 CD1B. T-cell surface glycoprotein CD1b [1]. During protein synthesis and maturation, CD1 family members bind endogenous lipids that are replaced by lipid or glycolipid antigens when the proteins are internalized and pass through endosomes or lysosomes, before trafficking back to the cell surface [1]. Human inflammatory moDC are HLADR CD11c cells that express markers found on classical DC such as CD1c, CD1a, CD1b [2]. Using matrix-scan, we predicted binding sites for CEBPA, CEBPB, IRF4, and PRDM1, in the regulatory region, annotated with chromHMM in this study, of the CD1B coding gene.
- CD1C: levels 0-1; UniProt P29017 CD1C. T-cell surface glycoprotein CD1c [1], expressed in DC [2]. Antigen-presenting protein that binds self and non-self lipid and glycolipid antigens and presents them to T-cell receptors on natural killer T-cells. Using matrix-scan, we predicted binding sites for FOXO1, IRF4, NR4A1, PU.1, and STAT6 in the regulatory region, annotated with chromHMM in this study, of the CD1C coding gene.
- CD40: levels 0-1; UniProt P25942 CD40. Tumor necrosis factor receptor superfamily member 5 [1], moDC marker [2]. Receptor for TNFSF5/CD40LG [3]. CD40 transduces TRAF6- and MAP3K8-mediated signals that activate ERK in macrophages and B cells, leading to induction of immunoglobulin secretion [1]. Using matrix-scan, we predicted binding sites for AP1 in the regulatory region, annotated with chromHMM in this study, of the CD40 coding gene.
- CD86: levels 0-1; UniProt P42081 CD86. T-lymphocyte activation antigen CD86 [1], moDC marker [2,3]. Receptor involved in the costimulatory signal essential for T-lymphocyte proliferation and interleukin-2 production, by binding CD28 or CTLA-4. CD86 may play a critical role in the early events of T-cell activation and costimulation of naive T-cells [1]. Using matrix-scan, we predicted binding sites for AP1 in the regulatory region, annotated with chromHMM in this study, of the CD86 coding gene.
- CD83: levels 0-1; UniProt Q01151 CD83. CD83 antigen [1], moDC marker [2,3]. May play a significant role in antigen presentation or the cellular interactions that follow lymphocyte activation [1]. Using matrix-scan, we predicted binding sites for IRF4, NFKB2, and STAT6 in the regulatory region, annotated with chromHMM in this study, of the CD83 gene.
- CD209: levels 0-1; UniProt Q9NNX6 CD209. CD209 antigen [1], moDC marker [2]. Pathogen-recognition receptor expressed on the surface of immature dendritic cells (DCs) and involved in initiation of primary immune response. CD209 mediates the endocytosis of pathogen,s which are subsequently degraded in lysosomal compartments. CD209 was found exclusively expressed by MOs GMCS IL4 (0 tp 72h) [3]. Treatment with a STAT6 inhibitor affected the presence of the surface markers CD209 and CD83 during GM-CSF/IL-4-mediated differentiation to DCs [4]. Using matrix-scan, we predicted binding sites for AP1, CREB1, ELK4, IRF4, PU.1, and STAT6, in the
- CD141: levels 0-1; UniProt P07204 THBD. Thrombomodulin [1,2], marker for moDC [3]. CD141 is a specific endothelial cell receptor that forms a 1:1 stoichiometric complex with thrombin. This complex is responsible for the conversion of protein C to the activated protein Ca [1]. Using matrix-scan, we predicted binding sites for ATF1, CEBPa, CREB1, IRF4, and USF1 in the regulatory region, annotated with chromHMM in this study, of the CD141 gene.
- CD226: levels 0-1; UniProt Q15762 CD226. CD226 antigen [1], expressed in moDCs [2]. Involved in intercellular adhesion, stimulates T-cell proliferation and cytokine production [1]. Using matrix-scan, we predicted binding sites for BATF3, CEBPa, FOXO1, IRF4, PRDM1, PU.1, STAT3, STAT5, STAT6, and USF1 in the regulatory region, annotated with chromHMM in this study, of the CD226 gene.
- DEC205: levels 0-1; UniProt O60449 LY75. Lymphocyte antigen 75 [1], moDC marker [2]. Acts as an endocytic receptor to direct captured antigens from the extracellular space to a specialized antigen-processing compartment (By similarity). Causes reduced proliferation of B-lymphocytes [1]. Using matrix-scan, we predicted binding sites for FOXO1, AP1, and PRDM1 in the regulatory region, annotated with chromHMM in this study, of the DEC205 gene.
- DCIR: levels 0-1; UniProt Q9UMR7 CLEC4A. C-type lectin domain family 4 member A [1,2], moDC marker [3]. Using matrix-scan, we predicted binding sites for STAT6, and PU.1 in the regulatory region, annotated with chromHMM in this study, of the DCIR gene.
- Tet2: levels 0-1; UniProt Q6N021 TET2. Methylcytosine dioxygenase Te2 [1]. Dioxygenase that catalyzes the conversion of the modified genomic base 5-methylcytosine (5mC) into 5-hydroxymethylcytosine (5hmC) and plays a key role in active DNA demethylation. Tet2 has a preference for 5-hydroxymethylcytosine in CpG motifs [1]. TET2 downregulation partially impaired demethylation of both common and DC/ MAC-specific genes. PU.1 has been shown to associate and recruit TET2 [2].
- PTPN1: levels 0-1; UniProt P18031 PTPN1. Tyrosine-protein phosphatase non-receptor type 1 [1]. PTPN1 acts as a regulator of endoplasmic reticulum unfolded protein response. It mediates the dephosphorylation of EIF2AK3 and PERK and thereby inactivates their protein kinase [2].
- SOCS: levels 0-1; UniProt O15524 SOCS1. Suppressor of cytokine signaling 1 [1]. SOCS family proteins form part of a classical negative feedback system that regulates cytokine signal transduction. SOCS1 is involved in negative regulation of cytokines that signal through the JAK/STAT3 pathway [1]. By far the most important negative regulation occurs at the level of receptor mediated STAT3 activation and is conferred by suppressor of cytokine signalling (SOCS) E3 ubiquitin ligases that enable the degradation of cytokine receptor complexes. SOCS proteins are themselves encoded by STAT target genes and thus provide a transcription depend
- CD14: levels 0-1; UniProt P08571 CD14. Monocyte differentiation antigen CD14 [1]. Coreceptor for bacterial lipopolysaccharide [1]. In concert with LBP,CD14 binds to monomeric lipopolysaccharide and delivers it to the LY96/TLR4 complex, thereby mediating the innate immune response to bacterial lipopolysaccharide [2]. The CD14 promoter is induced by KLF4 [3]. Using matrix-scan, we predict binding sites for FOXO1, KLF4, STAT3, and STAT5 in the regulatory region, annotated with chromHMM in this study, of CD14 coding gene.
- SELL: levels 0-1; UniProt P14151 SELL. L-selectin, monocyte associated [1], expressed in monocytes [2]. Calcium-dependent lectin that mediates cell adhesion by binding to glycoproteins on neighboring cells [1]. Using matrix-scan, we predicted binding sites for STAT6, FOXO1 and PRDM1 in the regulatory region, annotated with chromHMM in this study, of the SELL coding gene.
- CD163: levels 0-1; UniProt Q86VB7 CD163. Scavenger receptor cysteine-rich type 1 protein M130 [1], expressed in macrophages [2]. Acute phase-regulated receptor involved in clearance and endocytosis of hemoglobin/haptoglobin complexes by macrophages, presumably thereby protecting tissues from free hemoglobin-mediated oxidative damage [1]. Using matrix-scan, we predicted a binding sites for PRDM1, IRF8 and MAF8 in the regulatory region, annotated with chromHMM in this study, of theCD163 gene.
- CD206: levels 0-1; UniProt P22897 MRC1. Macrophage mannose receptor 1 [1], expressed in macrophage [2]. CD206 mediates the endocytosis of glycoproteins by macrophages. CD206 binds both sulfated and non-sulfated polysaccharide chains [1]. Using matrix-scan, we predicted binding sites for MAFB, IRF8, USF1, and PRDM1 in the regulatory region, annotated with chromHMM in this study, of the CD206 gene.
- MERTK: levels 0-1; UniProt Q12866 MERTK. Tyrosine-protein kinase Mer [1], expressed in macrophages [2]. MERTK transduces signals from the extracellular matrix into the cytoplasm by binding to several ligands including LGALS3, TUB, TULP1 or GAS6. It regulates many physiological processes including cell survival, migration, differentiation, and phagocytosis of apoptotic cells [1]. Using matrix-scan, we predicted binding sites for IRF8, and MAFB in the regulatory region, annotated with chromHMM in this study, of the MERTK gene.
- CCDC151: levels 0-1; UniProt A5D8V7 ODAD3. Coiled-coil domain-containing protein 115 [1], expressed in macrophages [2]. Ciliary protein involved in outer dynein arm assembly and required for motile cilia function [1]. Using matrix-scan, we predicted TFBS for PU.1, CEBPB, and AP1 in the regulatory region, annotated with chromHMM in this study, of the CCDC151 coding gene.
- BCL2: levels 0-1; UniProt P10415 BCL2. Apoptosis regulator Bcl-2 [1]. Bcl-2 suppresses apoptosis in a variety of cell systems including factor-dependent lymphohematopoietic and neural cells. Bcl-2 regulates cell death by controlling the mitochondrial membrane permeability. It is involves in a feedback loop system with caspases. It inhibits caspase activity either by preventing the release of cytochrome c from the mitochondria, and/or by binding to the apoptosis-activating factor (APAF-1) [1]. GM CSF induces autophagy by activating JNK and, subsequently, the release of Beclin1 from Bcl2 during monocyte differentiation [2]. STAT3 blo
- BECN1: levels 0-1; UniProt Q14457 BECN1. Beclin-1 [1]. Plays a central role in autophagy and acts as core subunit of the PI3K complex that mediates formation of phosphatidylinositol 3-phosphate. Different complex forms play a role in multiple membrane trafficking pathways: PI3KC3-C1 is involved in initiation of autophagosomes, wjile PI3KC3-C2 plays a role in maturation of autophagosomes and endocytosis [1]. GM CSF presumably induces autophagy by activating JNK, leading to the release of Beclin1 during monocyte differentiation [2]. STAT3 blocks the formation of autophagosomes by driving increased expression of antiautophagic genes Bcl

Logical rules
- CSF2R: level 1 if CSF2 = 1; otherwise 0
   inputs: CSF2 (activates)
- IL4R: level 1 if IL4 = 1; otherwise 0
   inputs: IL4 (activates)
- AhR: level 1 if IRF4 = 0 and STAT6 = 1 and USF1 = 1 and NCOR2 = 1 or IRF4 = 1 and STAT6 = 1 and USF1 = 0 and ERK = 0 or IRF4 = 1 and STAT6 = 1 and USF1 = 1 and NCOR2 = 0 and ERK = 0 or IRF4 = 1 and STAT6 = 1 and USF1 = 1 and NCOR2 = 1; otherwise 0
   inputs: IRF4 (activates), STAT6 (activates), USF1 (activates), NCOR2 (activates), ERK (inhibits)
- AP1: level 1 if FOS = 1 and JUN = 1; otherwise 0
   inputs: FOS (activates), JUN (activates)
- ATF1: level 1 if STAT6 = 1; otherwise 0
   inputs: STAT6 (activates)
- BATF3: level 1 if IRF8 = 0 and USF1 = 1 or IRF8 = 1; otherwise 0
   inputs: IRF8 (activates), USF1 (activates)
- CEBPa: level 1 if FOXO1 = 0 and IRF8 = 0 and PU1 >= 1 and STAT5 = 0; otherwise 0
   inputs: FOXO1 (inhibits), IRF8 (inhibits), PU1 (activates), STAT5 (inhibits)
- CEBPb: level 1 if CEBPa = 0 and MAFB = 1 and PU1 >= 1 or CEBPa = 1 and PU1 >= 1; otherwise 0
   inputs: CEBPa (activates), MAFB (activates), PU1 (activates)
- FOS: level 1 if ERK = 1; otherwise 0
   inputs: ERK (activates)
- cMYC: level 1 if ERK = 1 and GSK3B = 0; otherwise 0
   inputs: ERK (activates), GSK3B (inhibits)
- CREB: level 1 if AKT = 0 and ERK = 1 or AKT = 1; otherwise 0
   inputs: AKT (activates), ERK (activates)
- ELK4: level 1 if ERK = 1; otherwise 0
   inputs: ERK (activates)
- FOXO1: level 1 if KLF4 = 0 and PU1 >= 1 and AKT = 0 or KLF4 = 1 and AKT = 0; otherwise 0
   inputs: KLF4 (activates), PU1 (activates), AKT (inhibits)
- IRF4: level 1 if AhR = 0 and IRF4 = 1 and NFKB1_RelA = 1 and PU1 = 2 and STAT6 = 1 or AhR = 1; otherwise 0
   inputs: AhR (activates), IRF4 (activates), NFKB1_RelA (activates), PU1 (activates), STAT6 (activates)
- IRF8: level 1 if KLF4 = 0 and PU1 >= 1 and NCOR2 = 0 or KLF4 = 1 and NCOR2 = 0; otherwise 0
   inputs: KLF4 (activates), PU1 (activates), NCOR2 (inhibits)
- KLF4: level 1 if AP1 = 0 and PU1 >= 1 and STAT5 = 0 or AP1 = 1 and IRF8 = 0 and PU1 >= 1 and STAT5 = 0 or AP1 = 1 and IRF8 = 1 and NR4A1 = 0 and PU1 >= 1 and STAT5 = 0 or AP1 = 1 and IRF8 = 1 and NR4A1 = 1; otherwise 0
   inputs: AP1 (activates), IRF8 (activates), NR4A1 (activates), PU1 (activates), STAT5 (inhibits)
- MAFB: level 1 if AhR = 0 and CEBPb = 0 and IRF8 = 1 and PU1 <= 1 or AhR = 0 and CEBPb = 1 and PU1 <= 1; otherwise 0
   inputs: AhR (inhibits), CEBPb (activates), IRF8 (activates), PU1 (inhibits)
- NFKB1_RelA: level 1 if IKK = 1; otherwise 0
   inputs: IKK (activates)
- NFKB2: level 1 if NFKB1_RelA = 0 and STAT5 = 1 or NFKB1_RelA = 1; otherwise 0
   inputs: NFKB1_RelA (activates), STAT5 (activates)
- NR4A1: level 1 if STAT6 = 1 and ERK = 1; otherwise 0
   inputs: STAT6 (activates), ERK (activates)
- PRDM1: level 1 if AhR = 1 and IRF4 = 1 and KLF4 = 0; otherwise 0
   inputs: AhR (activates), IRF4 (activates), KLF4 (inhibits)
- PU1: level 1 if STAT6 = 0 and ERK = 1 or STAT6 = 1 and ERK = 0; level 2 if STAT6 = 1 and ERK = 1; otherwise 0
   inputs: STAT6 (activates), ERK (activates)
- STAT3: level 1 if JAK1 = 1 and SHP1 = 1; level 2 if JAK1 = 1 and SHP1 = 0; otherwise 0
   inputs: JAK1 (activates), SHP1 (inhibits)
- STAT5: level 1 if JAK2 = 0 and Src = 1 or JAK2 = 1; otherwise 0
   inputs: JAK2 (activates), Src (activates)
- STAT6: level 1 if JAK3 = 1; otherwise 0
   inputs: JAK3 (activates)
- USF1: level 1 if KLF4 = 0 and PU1 >= 1 or KLF4 = 1; otherwise 0
   inputs: KLF4 (activates), PU1 (activates)
- NCOR2: level 1 if AhR = 0 and IRF4 = 0 and STAT6 = 1 or AhR = 0 and IRF4 = 1 or AhR = 1; otherwise 0
   inputs: AhR (activates), IRF4 (activates), STAT6 (activates)
- JAK2: level 1 if CSF2R = 1 and PTPN1 = 0; otherwise 0
   inputs: CSF2R (activates), PTPN1 (inhibits)
- Src: level 1 if CSF2R = 0 and JAK2 = 1 or CSF2R = 1; otherwise 0
   inputs: CSF2R (activates), JAK2 (activates)
- PI3K: level 1 if JAK2 = 0 and RAS = 1 or JAK2 = 1; otherwise 0
   inputs: JAK2 (activates), RAS (activates)
- PIP3: level 1 if PI3K = 1 and PTEN = 0; otherwise 0
   inputs: PI3K (activates), PTEN (inhibits)
- AKT: level 1 if NCOR2 = 0 and PIP3 = 1; otherwise 0
   inputs: NCOR2 (inhibits), PIP3 (activates)
- PTEN: level 1 if MEK1 = 1 and MAGI1 = 1; otherwise 0
   inputs: MEK1 (activates), MAGI1 (activates)
- MEK1: level 1 if RAF = 1; otherwise 0
   inputs: RAF (activates)
- MAGI1: level 1 if MEK1 = 1; otherwise 0
   inputs: MEK1 (activates)
- CLIP1: level 1 if PU1 = 0 and mTORC1 = 1 or PU1 >= 1; otherwise 0
   inputs: PU1 (activates), mTORC1 (activates)
- mTORC1: level 1 if AKT = 1; otherwise 0
   inputs: AKT (activates)
- SHC_GRB2_mSOS: level 1 if CSF2R = 1; otherwise 0
   inputs: CSF2R (activates)
- RAS: level 1 if SHC_GRB2_mSOS = 1; otherwise 0
   inputs: SHC_GRB2_mSOS (activates)
- RAF: level 1 if RAS = 1; otherwise 0
   inputs: RAS (activates)
- ERK: level 1 if MEK1 = 1; otherwise 0
   inputs: MEK1 (activates)
- JUN: level 1 if JNK = 1; otherwise 0
   inputs: JNK (activates)
- JNK: level 1 if ERK = 1; otherwise 0
   inputs: ERK (activates)
- TAU: level 1 if ERK = 1; otherwise 0
   inputs: ERK (activates)
- CPLA2: level 1 if ERK = 1; otherwise 0
   inputs: ERK (activates)
- FLT3: level 1 if PU1 >= 1; otherwise 0
   inputs: PU1 (activates)
- GSK3B: level 1 if AKT = 0; otherwise 0
   inputs: AKT (inhibits)
- IKK: level 1 if CSF2R = 0 and AKT = 1 or CSF2R = 1; otherwise 0
   inputs: CSF2R (activates), AKT (activates)
- JAK3: level 1 if IL4R = 1; otherwise 0
   inputs: IL4R (activates)
- JAK1: level 1 if IL4R = 1; otherwise 0
   inputs: IL4R (activates)
- SHP1: level 1 if USF1 = 1 and LnC_DC = 0; otherwise 0
   inputs: USF1 (activates), LnC_DC (inhibits)
- CIITA: level 1 if STAT5 = 1; otherwise 0
   inputs: STAT5 (activates)
- ITGAX: level 1 if IRF4 = 1 and PRDM1 = 1 and PU1 >= 1; otherwise 0
   inputs: IRF4 (activates), PRDM1 (activates), PU1 (activates)
- LnC_DC: level 1 if IRF4 = 1 and PU1 >= 1 and STAT5 = 1; otherwise 0
   inputs: IRF4 (activates), PU1 (activates), STAT5 (activates)
- IL4_gene: level 1 if STAT6 = 1; otherwise 0
   inputs: STAT6 (activates)
- DUOX1: level 1 if IRF4 = 1 and PU1 = 2 and STAT6 = 1; otherwise 0
   inputs: IRF4 (activates), PU1 (activates), STAT6 (activates)
- SLAMF1: level 1 if ELK4 = 1 and IRF4 = 1 and STAT6 = 1; otherwise 0
   inputs: ELK4 (activates), IRF4 (activates), STAT6 (activates)
- MAOA: level 1 if PU1 = 2 and STAT6 = 1 and NCOR2 = 1; otherwise 0
   inputs: PU1 (activates), STAT6 (activates), NCOR2 (activates)
- HLA_DR: level 1 if STAT3 = 0 and STAT6 = 1 and CIITA = 1 or STAT3 >= 1; otherwise 0
   inputs: STAT3 (activates), STAT6 (activates), CIITA (activates)
- ALOX15: level 1 if CREB = 1 and STAT3 >= 1 and STAT6 = 1; otherwise 0
   inputs: CREB (activates), STAT3 (activates), STAT6 (activates)
- TIMP3: level 1 if AP1 = 1 and IRF4 = 1 and STAT6 = 1; otherwise 0
   inputs: AP1 (activates), IRF4 (activates), STAT6 (activates)
- DUSP6: level 1 if ERK = 1; otherwise 0
   inputs: ERK (activates)
- CCL2: level 1 if FOXO1 = 1 and STAT3 >= 1 and STAT5 = 1 and ERK = 1; otherwise 0
   inputs: FOXO1 (activates), STAT3 (activates), STAT5 (activates), ERK (activates)
- CCL22: level 1 if AhR = 0 and KLF4 = 1 and MAFB = 1 or AhR = 1 and FOXO1 = 0 and KLF4 = 1 and MAFB = 1 or AhR = 1 and FOXO1 = 1 and KLF4 = 0 and NCOR2 = 1 or AhR = 1 and FOXO1 = 1 and KLF4 = 1 and MAFB = 0 and NCOR2 = 1 or AhR = 1 and FOXO1 = 1 and KLF4 = 1 and MAFB = 1; otherwise 0
   inputs: AhR (activates), FOXO1 (activates), KLF4 (activates), MAFB (activates), NCOR2 (activates)
- TLR3: level 1 if IRF4 = 0 and PRDM1 = 1 or IRF4 = 1; otherwise 0
   inputs: IRF4 (activates), PRDM1 (activates)
- TLR4: level 1 if AP1 = 0 and IRF4 = 0 and PRDM1 = 0 and PU1 >= 1 or AP1 = 0 and IRF4 = 0 and PRDM1 = 1 or AP1 = 0 and IRF4 = 1 or AP1 = 1; otherwise 0
   inputs: AP1 (activates), IRF4 (activates), PRDM1 (activates), PU1 (activates)
- TLR6: level 1 if CEBPa = 0 and CEBPb = 0 and STAT6 = 1 or CEBPa = 0 and CEBPb = 1 or CEBPa = 1; otherwise 0
   inputs: CEBPa (activates), CEBPb (activates), STAT6 (activates)
- TLR7: level 1 if CEBPa = 0 and CEBPb = 0 and IRF4 = 1 or CEBPa = 0 and CEBPb = 1 or CEBPa = 1; otherwise 0
   inputs: CEBPa (activates), CEBPb (activates), IRF4 (activates)
- TLR8: level 1 if BATF3 = 0 and CEBPa = 0 and KLF4 = 0 and STAT6 = 1 or BATF3 = 0 and CEBPa = 0 and KLF4 = 1 or BATF3 = 0 and CEBPa = 1 or BATF3 = 1; otherwise 0
   inputs: BATF3 (activates), CEBPa (activates), KLF4 (activates), STAT6 (activates)
- CD48: level 1 if IRF4 = 1 and PU1 = 2; otherwise 0
   inputs: IRF4 (activates), PU1 (activates)
- CD1A: level 1 if BATF3 = 0 and CEBPa = 0 and CEBPb = 0 and CREB = 1 and IRF4 = 1 and PRDM1 = 1 and PU1 >= 1 and NCOR2 = 1 or BATF3 = 0 and CEBPa = 0 and CEBPb = 1 and IRF4 = 1 and PRDM1 = 1 and PU1 >= 1 and NCOR2 = 1 or BATF3 = 0 and CEBPa = 1 and IRF4 = 1 and PRDM1 = 1 and PU1 >= 1 and NCOR2 = 1 or BATF3 = 1 and IRF4 = 1 and PRDM1 = 1 and PU1 >= 1 and NCOR2 = 1; otherwise 0
   inputs: BATF3 (activates), CEBPa (activates), CEBPb (activates), CREB (activates), IRF4 (activates), PRDM1 (activates), PU1 (activates), NCOR2 (activates)
- CD1B: level 1 if CEBPa = 0 and CEBPb = 0 and IRF4 = 1 and PRDM1 = 1 or CEBPa = 0 and CEBPb = 1 and PRDM1 = 1 or CEBPa = 1 and PRDM1 = 1; otherwise 0
   inputs: CEBPa (activates), CEBPb (activates), IRF4 (activates), PRDM1 (activates)
- CD1C: level 1 if FOXO1 = 1 and IRF4 = 1 and NR4A1 = 1 and PU1 >= 1 and STAT6 = 1; otherwise 0
   inputs: FOXO1 (activates), IRF4 (activates), NR4A1 (activates), PU1 (activates), STAT6 (activates)
- CD40: level 1 if AP1 = 1; otherwise 0
   inputs: AP1 (activates)
- CD86: level 1 if AP1 = 1; otherwise 0
   inputs: AP1 (activates)
- CD83: level 1 if IRF4 = 1 and NFKB2 = 1 and STAT6 = 1; otherwise 0
   inputs: IRF4 (activates), NFKB2 (activates), STAT6 (activates)
- CD209: level 1 if AP1 = 1 and CREB = 1 and ELK4 = 1 and IRF4 = 1 and PU1 >= 1 and STAT6 = 1; otherwise 0
   inputs: AP1 (activates), CREB (activates), ELK4 (activates), IRF4 (activates), PU1 (activates), STAT6 (activates)
- CD141: level 1 if ATF1 = 1 and CEBPa = 0 and CREB = 1 and IRF4 = 1 and USF1 = 1 or ATF1 = 1 and CEBPa = 1 and IRF4 = 1 and USF1 = 1; otherwise 0
   inputs: ATF1 (activates), CEBPa (activates), CREB (activates), IRF4 (activates), USF1 (activates)
- CD226: level 1 if BATF3 = 0 and CEBPa = 1 and FOXO1 = 1 and IRF4 = 1 and PRDM1 = 1 and PU1 >= 1 and STAT3 >= 1 and STAT5 = 1 and STAT6 = 1 and USF1 = 1 or BATF3 = 1 and FOXO1 = 1 and IRF4 = 1 and PRDM1 = 1 and PU1 >= 1 and STAT3 >= 1 and STAT5 = 1 and STAT6 = 1 and USF1 = 1; otherwise 0
   inputs: BATF3 (activates), CEBPa (activates), FOXO1 (activates), IRF4 (activates), PRDM1 (activates), PU1 (activates), STAT3 (activates), STAT5 (activates), STAT6 (activates), USF1 (activates)
- DEC205: level 1 if AP1 = 1 and FOXO1 = 1 and PRDM1 = 1; otherwise 0
   inputs: AP1 (activates), FOXO1 (activates), PRDM1 (activates)
- DCIR: level 1 if PU1 = 2 and STAT6 = 1; otherwise 0
   inputs: PU1 (activates), STAT6 (activates)
- Tet2: level 1 if PU1 >= 1; otherwise 0
   inputs: PU1 (activates)
- PTPN1: level 1 if AhR = 1; otherwise 0
   inputs: AhR (activates)
- SOCS: level 1 if STAT3 = 2; otherwise 0
   inputs: STAT3 (activates)
- CD14: level 1 if FOXO1 = 1 and KLF4 = 1 and STAT3 >= 1 and STAT5 = 0; otherwise 0
   inputs: FOXO1 (activates), KLF4 (activates), STAT3 (activates), STAT5 (inhibits)
- SELL: level 1 if FOXO1 = 1 and PRDM1 = 0 and STAT6 = 1; otherwise 0
   inputs: FOXO1 (activates), PRDM1 (inhibits), STAT6 (activates)
- CD163: level 1 if IRF8 = 1 and MAFB = 1 and PRDM1 = 0; otherwise 0
   inputs: IRF8 (activates), MAFB (activates), PRDM1 (inhibits)
- CD206: level 1 if IRF8 = 1 and MAFB = 1 and PRDM1 = 0 and USF1 = 1; otherwise 0
   inputs: IRF8 (activates), MAFB (activates), PRDM1 (inhibits), USF1 (activates)
- MERTK: level 1 if IRF8 = 1 and MAFB = 1; otherwise 0
   inputs: IRF8 (activates), MAFB (activates)
- CCDC151: level 1 if AP1 = 1 and CEBPb = 1 and PU1 >= 1; otherwise 0
   inputs: AP1 (activates), CEBPb (activates), PU1 (activates)
- BCL2: level 1 if STAT3 = 2 and JNK = 0; otherwise 0
   inputs: STAT3 (activates), JNK (inhibits)
- BECN1: level 1 if STAT3 = 0 and JNK = 1 and BCL2 = 0; otherwise 0
   inputs: STAT3 (inhibits), JNK (activates), BCL2 (inhibits)

This is source.multivalued (SBML model, repository sybila/biodivine-boolean-models).



Sallusto and Lazavecchia (1994) describe for the first time a protocol enabling the differentiate human monocytes into dendritic cells (moDC) in vitro, in the presence of granulocyte macrophage colony stimulating factor (CSF2) and interleukin 4 (IL4) [1]. This model integrates current data on the signaling pathways involved in this differentiation process, together with relevant transcription factor ChIP-seq data In particular, we consider novel putative regulatory interactions based on the analysis of target gene promoters, using the tool matrix-scan from the RSAT software suite [2] and selected transcriptional factor binding profiles from the JASPAR database [3] (part 2 of 2)